OR51M1: pathway-derived functional interactions
Reactome functional interaction network. Organism: Homo sapiens.

OR51M1 is acted on by [activation] REEP1.
OR51M1 is functionally linked, without direction, to [same complex, shared input] RTP1, RTP2.